An enzyme class
Reactions measured:
- S-Adenosylmethioninamine + Bis(3-aminopropyl)amine <-> 5'-Deoxy-5'-(methylthio)adenosine + Norspermine

EC 2.5.1.126, norspermine synthase (SABIO-RK enzyme)
Other names: S-adenosyl 3-(methylthio)propylamine:norspermidine 3-aminopropyltransferase
Class: Transferases > Transferring alkyl or aryl groups, other than methyl groups > Transferring alkyl or aryl groups, other than methyl groups